TNRC6C (Homo sapiens): relations recorded in Comparative Toxicogenomics Database
Pathway Commons computed the links between genes from records about chemicals. Many just mean that two genes share a chemical or a treatment in the cited papers.

TNRC6C has its expression controlled by NOG [PMID 27188386].
TNRC6C has its state changed by OGA.
TNRC6C is affected by (+)-catechin [PMID 24763279]; 2,3,7,8-tetrachlorodibenzodioxine [PMID 22574217]; aflatoxin B1 [PMID 27153756]; aristolochic acid A [PMID 33212167]; benzo[a]pyrene [PMID 19770486, 20106945, 26001963, 27901495]; caffeine [PMID 35688186]; cisplatin [PMID 27392435]; copper(II) sulfate [PMID 19549813]; dicrotophos [PMID 28302478]; dorsomorphin [PMID 27188386]; doxorubicin [PMID 29803840]; enzyme inhibitor [PMID 23301498]; formaldehyde [PMID 23649840]; methylmercury chloride [PMID 23179753, 28001369]; paracetamol [PMID 21420995, 29067470, 33387578]; phenylmercury acetate [PMID 26272509, 27188386]; pinosylvin [PMID 23333577]; trichostatin A [PMID 24935251, 26272509, 27188386]; urethane [PMID 28818685]; valproic acid [PMID 23179753, 26272509, 27188386, 28001369].